Possible Homo sapiens genes, matched automatically to the figure's text: KEAP1, FST, BAX

Caption: Scheme summarizing the protective effect of FST against oxidative stress-induced MC3T3-E1 osteoblast apoptosis by inhibiting ROS-dependent mitochondrial dysfunction and activating Nrf2/HO-1 antioxidant response pathway.
Paper: Protection against Oxidative Stress-Induced Apoptosis by Fermented Sea Tangle (Laminaria japonica Aresch) in Osteoblastic MC3T3-E1 Cells through Activation of Nrf2 Signaling Pathway. So Young Kim, et al. Foods. 2021 Nov;10(11):2807. PMC8623046, F9
Pathway figure: Protection against Oxidative Stress-Induced Apoptosis by Fermented Sea Tangle (Laminaria japonica Aresch) in Osteoblastic MC3T3-E1 Cells through Activation of Nrf2 Signaling Pathway
